Pathway figure: MTOR in maintenance of glomerular epithelial cells
Paper: The role of mTOR in maintenance of glomerular epithelial cells. Yao Yao, et al. Curr Opin Nephrol Hypertens. ;25(1):28-34. PMC4911704, F1
Possible Homo sapiens genes, matched automatically to the figure's text: SGK1, TSC2, TBC1D7, TSC1, ULK1, ATG13

Caption: The regulations of mTORC1 and mTORC2, and the major roles of mTORC1 and mTORC2 in mammalian cells.
